# Polyoxyl 8 stearate (USAN)
KEGG drug D01542
Also called: Macrogol ester (INN); Polyoxyl stearate (NF); Polyoxyl 40 stearate (JP18/NF); Polyoxyl 50 stearate; Myrj 52 (TN)

Properties:
* Formula: C18H36O2(C2H4O)n

Efficacy:
* Pharmaceutic aid (emulsifying, surfactant)

Classification:
* Anatomical Therapeutic Chemical (ATC) classification > A ALIMENTARY TRACT AND METABOLISM > A06 DRUGS FOR CONSTIPATION > A06A DRUGS FOR CONSTIPATION > A06AD Osmotically acting laxatives > A06AD15 Macrogol
* Drugs listed in the Japanese Pharmacopoeia > Chemicals

Comment:
* ATC code: A06AD15
* Chemical structure group: DG00076
* Product (DG00076): D06418<JP> D06419<JP> D06420<JP> D06421<JP>

Cross-references:
* CAS: 9004-99-3
* PubChem: 7848605
* LigandBox: D01542
